Elubrixin
KEGG drug group DG01371

Members
D10332  Elubrixin (USAN)
D10420  Elubrixin tosylate (USAN)
